Aortic valve disease
KEGG disease H00554
Also called: Bicuspid aortic valve
Category: Congenital malformation

Aortic valve disease (AOVD), also known as bicuspid aortic valve, is the most common congenital heart defect with strong male predominance. It may arise in isolation or in association with other congenital heart lesions. The bicuspid aortic valve is typically made of two unequal-sized leaflets, whereas the normal valve is known to have three leaflets.

Genes:
* (AOVD1) NOTCH1 (notch receptor 1)
* (AOVD2) SMAD6 (SMAD family member 6)
* (AOVD3) ROBO4 (roundabout guidance receptor 4)

Pathways:
* Notch signaling pathway (hsa04330)
* IGSF CAM signaling (hsa04517)

Networks:
* NOTCH signaling (nt06511)
* IgSF CAM signaling (nt06546)

Classification:
* Human diseases in ICD-11 classification > 20 Developmental anomalies > Structural developmental anomalies primarily affecting one body system > Structural developmental anomalies of the circulatory system > Structural developmental anomaly of heart or great vessels > LA8A  Congenital anomaly of a ventriculo-arterial valve or adjacent regions
* Pathway-based classification of diseases > Signal transduction > nt06511  NOTCH signaling
* Pathway-based classification of diseases > Cellular processes > nt06546  IgSF CAM signaling

Cross-references:
* ICD-11: LA8A.22
* MeSH: D000082862 D000082882
* OMIM: 109730 614823 618496

References:
* Richards AA and Garg V. Genetics of congenital heart disease. Curr Cardiol Rev 6:91-7 (2010) doi:10.2174/157340310791162703
* Yuan SM and Jing H. The bicuspid aortic valve and related disorders. Sao Paulo Med J 128:296-301 (2010) doi:10.1590/S1516-31802010000500010
* Siu SC and Silversides CK. Bicuspid aortic valve disease. J Am Coll Cardiol 55:2789-800 (2010) doi:10.1016/j.jacc.2009.12.068
* Tan HL et al. Nonsynonymous variants in the SMAD6 gene predispose to congenital cardiovascular malformation. Hum Mutat 33:720-7 (2012) doi:10.1002/humu.22030
* Gould RA et al. ROBO4 variants predispose individuals to bicuspid aortic valve and thoracic aortic aneurysm. Nat Genet 51:42-50 (2019) doi:10.1038/s41588-018-0265-y
